L-proline biosynthesis in Yersinia pseudotuberculosis serotype I (strain IP32953)

Class: Amino-acid biosynthesis

Sub-pathway: L-glutamate 5-semialdehyde from L-glutamate
Step 1 of 2: Glutamate 5-kinase, gene proB (YPTB0904), UniProt Q66DY9, EC 2.7.2.11
  L-glutamate + ATP = L-glutamyl 5-phosphate + ADP [RHEA:14877]
  Location: Cytoplasm
  Function: Catalyzes the transfer of a phosphate group to glutamate to form L-glutamate 5-phosphate.
  Evidence for the pathway: by sequence model
Step 2 of 2: Gamma-glutamyl phosphate reductase, gene proA (YPTB0905), UniProt Q66DY8, EC 1.2.1.41
  L-glutamate 5-semialdehyde + phosphate + NADP(+) = L-glutamyl 5-phosphate + NADPH + H(+) [RHEA:19541]
  Location: Cytoplasm
  Evidence for the pathway: by sequence model
